A drug group

Class
- Neuropsychiatric agent
- DG02030  Anesthetics
- DG01675  Local anesthetic
- DG01674  Esterified local anesthetic

Name of this drug group: Chloroprocaine
KEGG drug group DG00800

Members
- D07678  Chloroprocaine (INN)
- D00732  Chloroprocaine hydrochloride (USP)  <US>

Comment
- ATC code: N01BA04 S01HA08
